CWC27 (SGD:S000005985)
Organism: Saccharomyces cerevisiae S288C
Type: Gene Ontology causal activity model

Annotated activities:
- CWC27 has no recorded biological process [no data found: GO_REF:0000015]
- CWC27 has no recorded molecular function [no data found: GO_REF:0000015]
Other statements:
- CWC27 (part of U2-type spliceosomal complex) [direct assay: PMID 11884590]